Lipoprotein biosynthesis (diacylglyceryl transfer) in Rickettsia typhi (strain ATCC VR-144 / Wilmington)

Class: Protein modification

Member: Phosphatidylglycerol--prolipoprotein diacylglyceryl transferase, gene lgt (RT0084), UniProt Q68XS2, EC 2.5.1.145
  L-cysteinyl-[prolipoprotein] + a 1,2-diacyl-sn-glycero-3-phospho-(1'-sn-glycerol) = an S-1,2-diacyl-sn-glyceryl-L-cysteinyl-[prolipoprotein] + sn-glycerol 1-phosphate + H(+) [RHEA:56712]
  Location: Cell inner membrane; Multi-pass membrane protein
  Function: Catalyzes the transfer of the diacylglyceryl group from phosphatidylglycerol to the sulfhydryl group of the N-terminal cysteine of a prolipoprotein, the first step in the formation of mature lipoproteins.
  Evidence for the pathway: by sequence model
